The inhibitory effect of metformin in PMA-induced migration and invasion
Metformin blocks migration and invasion of tumour cells by inhibition of matrix metalloproteinase-9 activation through a calcium and protein kinase Cα-dependent pathway: phorbol-12-myristate-13-acetate-induced/extracellular signal-regulated kinase/activator protein-1. Yong P Hwang, et al. Br J Pharmacol. 2010 Jul;160(5):1195-1211. PMC2936028, Figure 8

A model of the inhibitory effect of metformin in PMA-induced migration and invasion. This scheme delineates signalling steps identified in the present study. Metformin significantly suppressed MMP-9 activation by blocking the Ca2+ influx and the PKCα/ERK and JNK/AP-1-signalling pathways, and consequent reductions in migration and invasion of human fibrosarcoma cells were identified.

Possible Homo sapiens genes, matched automatically to the figure's text: PRKCD, MAPK1, PRKCB, FOSL2, JUN, FOSB, FOS, PRKCH, MAPK3, FOSL1, PRKCA, PRKD3, JUND, MMP9, JUNB, PRKCG, PRKCZ, MAPK9, PRKCE, PRKCQ, MAPK8, PRKCI, MAPK10
